6-O-Glc-paromamine (cpd17984) in ModelSEED biochemistry

formula C18H37N3O12, charge 2; SMILES N[C@H]1[C@@H](O[C@H]2[C@H](O)[C@@H](O[C@H]3O[C@H](CO)[C@@H](O)[C@H](O)[C@H]3O)[C@H]([NH3+])C[C@@H]2[NH3+])O[C@H](CO)[C@@H](O)[C@@H]1O; InChIKey UPPJKCYSMDGLRE-DNBVWFFRSA-P

Synonyms: (1S,2S,3R,4S,6R)-4,6-diazaniumyl-3-[(2-azaniumyl-2-deoxy-alpha-D-glucopyranosyl)oxy]-2-hydroxycyclohexyl alpha-D-glucopyranoside; 3''-deamino-3''-hydroxykanamycin C

KEGG C17999; MetaCyc CPD-14153; ChEBI 72945

Formed in:
- H2O [inside] + ATP [inside] + 6-O-Glc-paromamine [inside] => ADP [inside] + Phosphate [inside] + H+ [inside] + 6-O-Glc-paromamine [outside] (rxn18798, EC 3.6.3.44)
- Paromamine + UDP-GLUCOSE <=> UDP + H+ + 6-O-Glc-paromamine (rxn23433, EC 2.4.1.-)
- UDP-glucose + Paromamine <=> UDP + H+ + 6-O-Glc-paromamine (rxn37183, EC 2.4.1.-)